Threonyl-tRNA synthetase, cytoplasmic (THS1, YIL078W, UniProt P04801); also called Threonine--tRNA ligase, ThrRS

Organism: Saccharomyces cerevisiae S288C
EC: 6.1.1.3
Location: Cytoplasm
General function: Involved in nucleotide binding
Specific function: ATP + L-threonine + tRNA(Thr) = AMP + diphosphate + L-threonyl-tRNA(Thr)

Reactions:
Adenosine triphosphate + L-Threonine + tRNA(Thr) => Adenosine monophosphate + Pyrophosphate + Thr-tRNA(Thr)

Metabolites:
Adenosine monophosphate; Adenosine triphosphate; L-Threonine; Pyrophosphate

Gene Ontology:
Component: cell part; intracellular part; cytoplasm
Function: adenyl nucleotide binding; threonine-tRNA ligase activity; adenyl ribonucleotide binding; ATP binding; ligase activity, forming carbon-oxygen bonds; ligase activity, forming aminoacyl-tRNA and related compounds; catalytic activity; aminoacyl-tRNA ligase activity; nucleotide binding; ligase activity; binding; nucleoside binding; purine nucleoside binding
Process: threonyl-tRNA aminoacylation; metabolic process; macromolecule metabolic process; cellular macromolecule metabolic process; RNA metabolic process; ncRNA metabolic process; biosynthetic process; tRNA metabolic process; tRNA aminoacylation; tRNA aminoacylation for protein translation; macromolecule biosynthetic process; cellular macromolecule biosynthetic process; translation

References:
PMID 2995918, PMID 9169870, PMID 14562106, PMID 18407956